# Agmatinase (speB, b2937, UniProt P60651); also called Agmatine ureohydrolase, AUH

Organism: Escherichia coli K-12 MG1655
EC: 3.5.3.11
Location: Cytoplasmic
General function: Involved in agmatinase activity
Specific function: Catalyzes the formation of putrescine from agmatine

## Metabolites
Agmatine; Ethylenediamine; Putrescine; Urea; Water

## Gene Ontology
Function: agmatinase activity; binding; catalytic activity; cation binding; hydrolase activity; hydrolase activity, acting on carbon-nitrogen (but not peptide) bonds; hydrolase activity, acting on carbon-nitrogen (but not peptide) bonds, in linear amidines; ion binding; metal ion binding
Process: cellular amino acid and derivative metabolic process; cellular amino acid derivative metabolic process; cellular biogenic amine metabolic process; cellular metabolic process; metabolic process; polyamine biosynthetic process; polyamine metabolic process

## References
PMID 9278503, PMID 10329468, PMID 16738553, PMID 2198270, PMID 2153656, PMID 1310091